D-maltobiono-1,5-lactone (cpd38337) in ModelSEED biochemistry

formula C12H20O11, charge 0; SMILES O=C1O[C@H](CO)[C@@H](O[C@H]2O[C@H](CO)[C@@H](O)[C@H](O)[C@H]2O)[C@H](O)[C@H]1O; InChIKey FSICMNGKCHFHGP-QOKIMYEXSA-N

Synonyms: maltobiono-delta-lactone

ChEBI 143029

Formed in:
- O2 + Maltose => H2O2 + D-maltobiono-1,5-lactone (rxn54648)
Consumed in:
- H2O + D-maltobiono-1,5-lactone => H+ + D-maltobionate (rxn54649)